Reaction: Lys-Lys-Lys-Asn-Arg-Thr-Leu-Ser-phosphate-Val-Ala + ADP = Lys-Lys-Lys-Asn-Arg-Thr-Leu-Ser-Val-Ala + ATP
Not balanced or not checked.
Compounds:
- Lys-Lys-Lys-Asn-Arg-Thr-Leu-Ser-phosphate-Val-Ala (MNXM168258; sabiorkM:29317)
- ADP (MNXM40333; chebi:456216), C10H12N5O10P2, charge -3, SMILES NC1=NC=NC2=C1N=CN2[C@@H]1O[C@H](COP(=O)([O-])OP(=O)([O-])[O-])[C@@H](O)[C@H]1O
- Lys-Lys-Lys-Asn-Arg-Thr-Leu-Ser-Val-Ala (MNXM168259; sabiorkM:29318)
- ATP (MNXM3; chebi:30616), C10H12N5O13P3, charge -4, SMILES NC1=NC=NC2=C1N=CN2[C@@H]1O[C@H](COP(=O)([O-])OP(=O)([O-])OP(=O)([O-])[O-])[C@@H](O)[C@H]1O

The same reaction in each source database:
- SABIO-RK: ATP + Lys-Lys-Lys-Asn-Arg-Thr-Leu-Ser-Val-Ala = ADP + Lys-Lys-Lys-Asn-Arg-Thr-Leu-Ser-phosphate-Val-Ala

Names: non-specific serine/threonine protein kinase
EC numbers: 2.7.11.1 (non-specific serine/threonine protein kinase)
Source identifiers: SABIO-RK 13752
MetaNetX MNXR132303
